Relations of Homo sapiens MXRA8 in Comparative Toxicogenomics Database, through Pathway Commons
Gene-to-gene relations here were derived automatically, often by joining two papers through a shared chemical. They need not mean that one gene acts on the other.

MXRA8 has its expression controlled by INS [PMID 28628672].
MXRA8 is affected by 2,3,7,8-tetrachlorodibenzodioxine [PMID 20106945, 21632981, 22574217, 33387578, 34747641]; 3-isobutyl-1-methyl-7H-xanthine [PMID 28628672]; 4,4'-sulfonyldiphenol [PMID 34186270]; FR900359 [PMID 37730182]; Resveratrol [PMID 23557933]; acrylamide [PMID 28959563, 32763439]; all-trans-retinoic acid [PMID 23724009]; aristolochic acid A [PMID 33212167]; benzo[a]pyrene [PMID 22316170, 27901495]; bisphenol A [PMID 31601247]; bisphenol F [PMID 28628672]; calcitriol [PMID 26485663]; cyclosporin A [PMID 25562108]; dexamethasone [PMID 28628672]; disodium selenite [PMID 18175754]; doxorubicin [PMID 29803840]; entinostat [PMID 27188386]; folic acid [PMID 27293554]; formaldehyde [PMID 27905399]; indometacin [PMID 28628672]; paracetamol [PMID 22230336, 33387578]; potassium dichromate [PMID 23718831]; rotenone [PMID 29955902]; sunitinib [PMID 31533062]; testosterone [PMID 33359661].
MXRA8 is affected by thimerosal [PMID 27188386]; valproic acid [PMID 23179753, 23527032, 25979313, 27188386, 29154799].